EC 2.7.11.26: tau-protein kinase (BRENDA) (part 7 of 9)

Protein in Mus musculus: Ttbk2 (Q3UVR3) (mouse; Ttbk2 (Q3UVR3): mouse, brain TTK cDNA nucleotide sequence, same accession number in EMBL/DDBJ) [Tomizawa 2001]; mouse [Mukai 2002]; male C57BL/6Njcl mice [Okawa 2003, Ikeda 2007]; studied in [Takahashi 2003, Shelton 2004, Lambourne 2005, Lin 2007, Shi 2008, Wen 2008, Lomoio 2009, Sluchanko 2009, Park 2009, Crespo-Biel 2010, Cho 2009, Miao 2010, Tackenberg 2009, Takashima 2009, Wang 2009, Manceur 2009, Min 2009, Petit-Paitel 2009, Tugaeva 2017]; apolipoprotein E4 transgenic mice [Harris 2004]; transgenic APP TG2576 mice [Ma 2006]; C57BL/6 genetic background [Plattner 2006]; adult C57/BL6 mice [Sato 2006]; C57BL/6Njcl mice [Fujio 2007]; Gsk3b (Q9WV60) [Meske 2008]; Ttbk2 (Q3UVR3) [Liao 2015]; Gsk3a (Q2NL51), Gsk3b (Q9WV60) [Koehler 2013]; Gsk3b (Q9WV60) (human tau transgenic mice Thr231) [Jiang 2015]; Prkaa1 (Q5EG47) [Domise 2016]; Ttbk2 (Q3UVR3), Ttbk1 (Q6PCN3) [Bao 2021]
Natural substrates and products in Mus musculus: ATP + protein tau -> ADP + protein tau phosphate [Tomizawa 2001, Mukai 2002, Miao 2010, Min 2009]; ATP + [tau-protein] -> ADP + O-phospho-[tau-protein] (regulation, overview) [Okawa 2003]; rapid, reversible cold-water stress-induced hyperphosphorylation of tau S199, S202, T205, T231, and S235 in hippocampal and cerebral region of the brain, hyperphosphorylation of tau is associated to the Alzheimer's disease [Okawa 2003]; ATP + [tau-protein] -> ADP + O-phospho-[tau-protein] (cdk5 substrate in brain, cdk5 associated with p39, tau is a microtubule-associated and developmentally regulated protein involved in axonal development in neurons, tau phosphorylation by cyclin-dependent kinase 5/p39 during brain development reduces its affinity for microtubules) [Takahashi 2003]; ATP + [tau-protein] -> ADP + O-phospho-[tau-protein] (tau phosphorylation in vivo is stimulated by extracellular signal-regulated kinase Erk phosphorylation and apolipoprotein isozyme E4, to a lesser extent by isozyme apoE3, overview) [Harris 2004]; ATP + [tau-protein] -> ADP + O-phospho-[tau-protein] (hyperphosphorylation of tau by CDK5 is involved in apoptosis and neurodegeneration in Alzheimer's disease, overview) [Shelton 2004]; ATP + [tau-protein] -> ADP + O-phospho-[tau-protein] (tau phosphorylation by GSK-3beta is involved in development of neurodegenerative Alzheimer's disease, the tau phosphorylation activity by GSK-3beta is further increased by soluble toxic beta-amyloid oligomers, overview) [Ma 2006]; ATP + [tau-protein] -> ADP + O-phospho-[tau-protein] (activity in organisms with mutated APP and tau, not in wild-type, overview) [Lambourne 2005]; naturally occurring V717I mutation of the amyloid precursor protein APP in a CT100 fragment of mutants leads to augmented age-dependent tau phosphorylation, followed by increased activation status of mitogen-activated protein kinase family members, e.g. ERK1/2, p38, and c-Jun NH2-terminal kinase, compared to the wild-type organism, naturally occurring V337M mutation of tau protein of mutants leads to age-dependent memory deficits [Lambourne 2005]; ATP + tubulin -> ADP + phospho-tubulin [Liao 2015]; ATP + [tau-protein] -> ADP + O-phospho-[tau-protein] [Liao 2015, Koehler 2013]; ATP + [tau-protein] -> ADP + O-phospho-[tau-protein] (recombinant human tau protein expressed in transgenic mice) [Jiang 2015]; ATP + [tau-protein] -> ADP + O-phospho-[tau-protein] (AMPK is one of the main tau kinase phosphorylating tau at the epitopes Ser262/356 and Thr231 at basal conditions in neurons) [Domise 2016]
Natural substrates and products in Mus musculus: ATP + tau-protein -> ADP + O-phospho-tau-protein [Bao 2021]; ATP + tau-protein; comment, then products: isoform TTBK1 is the isoform responsible for tau phosphorylation at epitopes enriched in tauopathies such as serine 422 ADP + O-phospho-tau-protein [Bao 2021]
Substrates and products in Mus musculus: ATP + [tau-protein] -> ADP + O-phospho-[tau-protein] [Okawa 2003, Harris 2004, Ma 2006, Lambourne 2005]; ATP + [tau-protein] -> ADP + O-phospho-[tau-protein] (preferred substrate of cdk5 associated with p39, recombinant bacterially expressed human tau protein as substrate, phosphorylation at Ser202 and Thr205) [Takahashi 2003]; cdk5 also performs the kinase reaction of EC 2.7.11.22 [Takahashi 2003]; ATP + [tau-protein] -> ADP + O-phospho-[tau-protein] (phosphorylation of the PHF-1 epitope at Ser396 and Ser404 by CDK5) [Shelton 2004]; ATP + protein tau -> ADP + protein tau phosphate [Ikeda 2007, Shi 2008, Wen 2008, Tackenberg 2009, Takashima 2009]; ATP + histone H1 -> ADP + histone H1 phosphate (Cdk5 substrate) [Plattner 2006]; ATP + phospho-glycogen synthase peptide-2 -> ADP + phosphorylated phospho-glycogen synthase peptide-2 (GSK3 substrate) [Plattner 2006]; ATP + protein tau -> ADP + protein tau phosphate (role of GSK3 as a key mediator of tau hyperphosphorylation, whereas Cdk5 acts as a modulator of tau hyperphosphorylation via the inhibitory regulation of GSK3) [Plattner 2006]; ATP + protein tau -> ADP + protein tau phosphate (T231 is the primary phosphorylation site for GSK3beta, the tau227-237 (AVVRTPPKSPS) derived from tau containing T231P232 motif is the GSK3beta binding site with high affinity (Kd = 0.00082 mmol/L), tau mutant T231A completely abolishes tau phosphorylation by GSK3beta) [Lin 2007]; ATP + protein tau -> ADP + protein tau phosphate (phosphorylation at Ser9) [Fujio 2007]; ATP + protein tau -> ADP + protein tau phosphate (the antagonist of GSK-3beta in protein tau phosphorylation is the phosphatase PP2A) [Meske 2008]; ATP + protein tau -> ADP + protein tau phosphate (phosphorylation occurs at Ser-396/Ser-404) [Lomoio 2009]; ATP + protein tau -> ADP + protein tau phosphate (PKA transfers about 2 mol of phosphate per mole of the shortest protein tau isoform and phosphorylates Ser156, 235, 267, 320 and 327 (corresponding to Ser214, 324, 356, 409 and 416 of the longest protein tau isoform)) [Sluchanko 2009]; ATP + beta-catenin -> ADP + phosphorylated beta-catenin (substrate of isoform GSK-3beta) [Cho 2009]; ATP + c-Jun -> ADP + phosphorylated c-Jun (substrate of isoform GSK-3alpha) [Cho 2009]; ATP + beta-catenin -> ADP + phosphorylated beta-catenin [Wang 2009, Manceur 2009]; ATP + eIF2B peptide -> ADP + phosphorylated eIF2B peptide [Manceur 2009]; ATP + CEP164 -> ADP + phospho-CEP164 [Liao 2015]; ATP + CEP97 -> ADP + phospho-CEP97 [Liao 2015]
Substrates and products in Mus musculus: ATP + TDP-43 -> ADP + phospho-TDP-43 [Liao 2015]; the enzyme performs autophosphorylation [Liao 2015]; ATP + [tau-protein] -> ADP + O-phospho-[tau-protein] (phosphorylation level of tau at Thr205, Thr231, Ser396 and tau-1 sites) [Jiang 2015]; ATP + [tau-protein] -> ADP + O-phospho-[tau-protein] (AMPK phosphorylate tau in vitro at several epitopes including Thr231, Ser262/356, Ser396, Ser409 and Ser422, whereas Ser199, Ser202, Ser235, Ser400, and Ser404 are not phosphorylated by AMPK) [Domise 2016]; ATP + HLSNVSSTGSIDMVDSPQLATLADEVSASLAK -> ADP + HLSNVSSTGSIDMVDpSPQLATLADEVSASLAK [Bao 2021]; ATP + tau-protein -> ADP + O-phospho-tau-protein [Bao 2021]; ATP + tau-protein isoform TTBK1 is the isoform responsible for tau phosphorylation at epitopes enriched in tauopathies such as serine 422; products: ADP + O-phospho-tau-protein [Bao 2021]; ATP + HSPB6 -> ADP + phosphorylated HSPB6 (phosphorylation at Ser16) [Tugaeva 2017]; ATP + tau-protein -> ADP + O-phospho-tau-protein (good substrate for protein kinase A which phosphorylates several key residues (Ser156, Ser235, Ser267, Ser320, Ser327) of tau-protein and induces its tight interaction with 14-3-3 proteins) [Tugaeva 2017]; often protein kinase A works in pair with 14-3-3 since it phosphorylates target proteins at (R/K)RX(S/T) sequences (where X is any amino acid) [Tugaeva 2017]
Cofactors in Mus musculus: ATP [Okawa 2003, Takahashi 2003, Harris 2004, Shelton 2004, Ma 2006, Lambourne 2005, Meske 2008, Shi 2008, Wen 2008, Lomoio 2009, Sluchanko 2009, Cho 2009, Miao 2010, Tackenberg 2009, Takashima 2009, Wang 2009, Manceur 2009, Min 2009, Liao 2015, Koehler 2013, Jiang 2015, Domise 2016]
Metals and ions in Mus musculus: Mg2+ [Takahashi 2003, Harris 2004, Shelton 2004, Ma 2006, Lambourne 2005]; Mg2+ (required) [Liao 2015, Koehler 2013, Jiang 2015, Domise 2016]; Mg2+ required [Bao 2021]; Mg2+ (4 mM used in assay conditions) [Tugaeva 2017]
Activators (+) in Mus musculus: starvation- and cold-water stress-induced reversible hyperphosphorylation of tau at S199, S202, T205, T231, and S235 in the brain [Okawa 2003]; p35 (tightly bound neuronal activator of cdk5, required for activity with regulatory function, p39 activates to a greater extent compared to p35 in vitro) [Takahashi 2003]; p39 (tightly bound neuronal activator of cdk5, required for activity with regulatory function, p39 activates to a greater extent compared to p35 in vitro, p39 is the activator activator in vivo) [Takahashi 2003]; tau phosphorylation in vivo is stimulated by extracellular signal-regulated kinase Erk phosphorylation and apolipoprotein E4, Erk phosphorylation is stinulated by Zn2+ and inhibited by MEK-inhibitor U0126 [Harris 2004]; p25 (cyclin activator, dependent on, over 10fold increase in activity of CDK5) [Shelton 2004]; soluble beta-amyloid oligomers (activate GSK-3beta mediated tau phosphorylation and increase toxicity, reduced content of soluble, not insoluble, amyloid oligomers reduces the tau phosphorylation activity, specific antibodies can inhibit the activation, overview) [Ma 2006]; ether (dramatic increase in the phosphorylation level of Ser9 of TPKI/GSK3beta immediately and 10 min after ether administration, followed by rapid virtual reversion to baseline by 20 min, no significant changes in the protein level or Tyr216 phosphorylation level of the enzyme) [Ikeda 2007]; cold water stress dramatically and transiently increases TPKI/GSK3beta phosphorylation at Ser9 accompanied by Akt phosphorylation [Ikeda 2007]; age-dependent increase in tau hyperphosphorylated at the AT-8 site and PHF-1 site, Cdk5 activity does not account for the age-dependent hyperphosphorylation of tau at the disease-related sites, it is mediated by GSK3 activity [Plattner 2006]; tau phosphorylation by TPKI/GSK3beta occurs rapidly in the hippocampus and its neighboring regions under a physiological learning situation of fear conditioning paradigm [Fujio 2007]; the inhibition of PP2A increases the phosphorylation of GSK-3beta at Ser9 [Meske 2008]; GF-109203X [Shi 2008]; 17beta-estradiol attenuates glycogen synthase kinase-3beta activation [Shi 2008]; Wortmannin [Shi 2008]; CP-681301 (CP-681301 treatment reverses the inhibition of GSK3beta activity) [Wen 2008]; dephosphorylation at the inhibitory GSK3beta-Ser9 site activates the enzyme, GSK3beta activity increases with aging [Wen 2008]; cisplatin (GSK-3 is activated by cisplatin treatment of HEI-OC1 cells, 0.02 mM cisplatin induces phosphorylation of Tyr216 GSK-3beta in HEI-OC1 cells but reduces the phosphorylation of Ser9 GSK-3beta, the activity of GSK-3beta is regulated negatively by the phosphorylation of Ser9 and positively by the phosphorylation of Tyr216) [Park 2009]
Activators (+) in Mus musculus: AICAR [Domise 2016]; AMP (AMP-activated protein kinase) [Domise 2016]; metformin [Domise 2016]
Inhibitors (-) in Mus musculus: inactivating phosphorylation of Ser9 of TPKI/GSK3beta in close correspondence with tau phosphorylation [Ikeda 2007]; LiCl (pharmacological inhibition of GSK3 in old transgenic mice by chronic treatment with lithium, leads to a reduction of the age-dependent increase in tau hyperphosphorylation) [Plattner 2006]; Cdk5 over-activation leads to inhibition of GSK3 in young transgenic mice, in old transgenic animals the inhibition of GSK3 is lost [Plattner 2006]; roscovitine (Cdk5 inhibitor) [Plattner 2006]; N-terminus negatively regulates tau phosphorlyation by blocking GSK3beta access, local conformational change induced by T231 phosphorylation is required for the phosphorylation of the C-terminus and hyperphosphorylation of tau [Lin 2007]; lithium chloride (15 mM) [Meske 2008]; cdk5 can negatively regulate GSK3beta activity through neuregulin/ErbB signaling, phosphorylation at the inhibitory GSK3beta-Ser9 site activates GSK3beta [Wen 2008]; p25 (p25 overexpressing mice have reduced GSK3beta activity) [Wen 2008]; 2-cyanoethyl alsterpaullone [Park 2009]; alsterpaullone [Park 2009]; CT99021 [Park 2009]; kenpaullone [Park 2009, Petit-Paitel 2009]; LiCl (GSK-3-specific inhibitor) [Park 2009]; SB 216763 (GSK-3-specific inhibitor) [Park 2009]; the 3-nitropropionic acid treatment induces GSK-3beta truncation, calpeptin prevents GSK-3beta cleavage and cell death induced by 3-nitropropionic acid [Crespo-Biel 2010]; SB-415286 [Crespo-Biel 2010]; 6-bromo-indirubin-3'-oxime [Cho 2009]; LiCl [Cho 2009, Miao 2010, Petit-Paitel 2009]; SB 216763 [Cho 2009]; 6-bromoindirubin-3'-oxime [Miao 2010]; 4-benzyl-2-methyl-1,2,4-thiadiazolidine-3,5-dione [Tackenberg 2009]; lithium [Takashima 2009, Manceur 2009, Min 2009]; 6-bromoindirubin-3'-oxim [Wang 2009]; (2'Z,3'E)-6-bromoindirubin-3'-oxime [Manceur 2009]; trans-activating transcriptor-eIF2B (acts as a competitive inhibitor of GSK-3) [Manceur 2009]; AR-A014418 (selective ATP-competitive inhibitor of GSK3) [Min 2009]; SB-216763 (selective ATP-competitive inhibitor of GSK3) [Min 2009]; stimulation of EphB2 upregulates PI3K and Akt causing inhibition of GSK-3beta [Jiang 2015]; compound C (inhibits tau protein phosphorylation by AMPK) [Domise 2016]; BIIB-TTBKi-284 [Bao 2021]
Function in Mus musculus: physiological function (cisplatin-induced cytotoxicity may be associated with modulation of GSK-3 activation) [Park 2009]; malfunction (chronic inhibition of GSK-3 enhances glycolysis) [Gimenez-Cassina 2009]; physiological function (mitochondrial hexokinase II is a promoter of neuronal survival under the regulation of GSK-3) [Gimenez-Cassina 2009]; physiological function (GSK-3 is necessary and sufficient for cardiomyocyte differentiation in mesenchymal stem cells, GSK-3beta in the cytosol induces cardiomyocyte differentiation of mesenchymal stem cells through down-regulation of beta-catenin. In contrast, GSK-3alpha in the nucleus inhibits cardiomyocyte differentiation through down-regulation of c-Jun) [Cho 2009]; malfunction (inhibition of GSK-3beta abolishes Abeta-induced spine alterations) [Tackenberg 2009]; malfunction (GSK-3beta heterozygote mice, which express GSK-3beta at 50% wild type levels, have impaired memory reconsolidation but normal memory consolidation) [Takashima 2009]; physiological function (GSK-3beta activation is required for memory reconsolidation in the adult brain) [Takashima 2009]; malfunction inhibition of GSK-3beta abrogates glucocorticoid-induced bone loss by increasing beta-catenin- and Runx2-mediated osteoblast differentiation [Wang 2009]; physiological function (GSK-3beta is a critical mediator of N-methyl-4-phenyl-1,2,3,6-tetrahydropyridine/1-methyl-4-phenylpyridinium iodide-induced neurotoxicity through its ability to regulate mitochondrial functions) [Petit-Paitel 2009]; evolution (TTBK2 is a serine/threonine protein kinase of the CK1 superfamily) [Liao 2015]; malfunction (knockout TTBK2fmly1/fmly1 mice with homozygous mutants of truncated TTBK2 at residue 450 are embryonic lethal at embryonic day 10, with indistinct brain subdivisions, distorted caudal bodies, and delayed body and brain development. Heterozygous mutant TTBK2fmly1/+ mice are completely normal and exhibit a regular lifespan) [Liao 2015]; physiological function (TTBK2 is a multifunctional kinase. TTBK2 is essential for regulating the growth of axonemal microtubules in ciliogenesis. It also plays roles in resistance of cancer target therapies and in regulating glucose and GABA transport. The enzyme binds to CEP164, a centriolar protein, and EB1, a microtubule plus-end tracking protein. The TTBK2 pathway may be independent of the biogenesis of the ciliary transition zone. TTBK2 can also bind to EB1 through its SxIP motifs, where EB1 is a microtubule plus-end tracking protein required for ciliogenesis) [Liao 2015]
Function in Mus musculus: malfunction (functional status of glycogen synthase kinase-3 and correlated appearance of distinct tau phospho-epitopes: neurons displaying increases in activation of phosphorylation of glycogen synthase kinase-3alpha/beta at tyrosine 279/216 also show an intense rather than moderate AT8 (phospho-Ser202/Thr205 tau) immunoreactivity, and immunoreactivity for AT100 (phospho-Ser212/Thr214 tau) and phosphorylated Ser422, phospho-epitopes associated with fibrillar tau pathology. These neurons are rare in 8.5-month-old, but numerous in 18.5- and 28-month-old pR5 mice. Tau- rather than an amyloid-beta peptide-induced pathology is associated with increased neuronal tyrosine phosphorylation. Tyrosine phosphorylation only increases in neurons with fibrillar tau pathology) [Koehler 2013]; malfunction (Stimulation of EphB2 attenuates tau phosphorylation through PI3K/Akt-mediated inactivation of glycogen synthase kinase-3beta) [Jiang 2015]; physiological function (stimulation of GSK-3beta both in vitro and in vivo induces tau hyperphosphorylation with impairments of the cognitive functions, whereas inhibition of GSK-3beta improves tau pathologies and memory deficits. Stimulation of EphB2 upregulates PI3K and Akt with inhibition of GSK-3beta. Stimulation of EphB2 attenuates tau phosphorylation both in vitro and in hippocampus of human tau transgenic mice) [Jiang 2015]; malfunction (AMPK inhibition leads to a rapid decrease of tau phosphorylation. AMP-activated protein kinase (AMPK) is deregulated in the Alzheimer's disease brain where it co-localized with phosphorylated tau in pre-tangle and tangle bearing neurons. AMPK mice deficient for one of the catalytic alpha subunits display reduced endogenous tau phosphorylation. AMPK deficiency reduces tau pathology in the PS19 mouse model of tauopathy) [Domise 2016]; physiological function (AMP-activated protein kinase modulates tau phosphorylation and tau pathology in vivo. Tau functions, which include the regulation of microtubules dynamics, are dependent on its phosphorylation status, any changes in tau phosphorylation can have major impacts on synaptic plasticity and memory. Endogenous AMPK activation in mouse primary neurons induces an increase of tau at multiple sites. AMPK regulates tau phosphorylation in mouse primary neurons as well as in vivo, and thus suggest that AMPK could be a key player in the development of Alzheimer's disease pathology. The two alpha subunits of AMPK can have distinct roles. AMPKalpha2, which is the most highly expressed of the catalytic subunit in the brain, is responsible for the detrimental effects observed following ischemic stroke in mice. AMPK activation increases tau phosphorylation in primary neurons and affects tau binding to microtubules. AMPK controls basal tau phosphorylation levels) [Domise 2016]
Expression in Mus musculus: up-regulated (5-azacytidine treatment (0.005 mM for 24 h) causes significant up-regulation of GSK-3beta whereas it stimulates GSK-3alpha expression only modestly) [Cho 2009]; down-regulated (LiCl and BIO also reduce the expression of GSK3beta) [Miao 2010]; up-regulated (GSK-3beta levels are elevated by about 80% in APP transgenic neuronal cultures) [Tackenberg 2009]
Localisation in Mus musculus: cytosol (low activity) [Lambourne 2005]; membrane (mainly) [Lambourne 2005]; microtubule [Lambourne 2005, Domise 2016]; cytoplasm [Sato 2006]; perinuclear region [Sato 2006]; cytosol (isoform GSK-3beta) [Cho 2009]; nucleus (isoform GSK-3alpha) [Cho 2009]; cytosol [Wang 2009]; cytosol (1-methyl-4-phenylpyridinium iodide treatment induces a significant decrease of the specific phospho-Tyr216-GSK-3beta labeling in mitochondria concomitantly with an increase into the cytosol) [Petit-Paitel 2009]; mitochondrion (GSK-3beta partially localizes within mitochondria) [Petit-Paitel 2009]; TTBK2 localization sites include the centriole/basal body, the midbody, and possibly the mitotic spindles [Liao 2015]
Source tissue in Mus musculus: brain [Tomizawa 2001, Mukai 2002, Harris 2004, Shelton 2004, Ikeda 2007, Plattner 2006, Fujio 2007, Takashima 2009, Min 2009]; heart [Tomizawa 2001]; muscle [Tomizawa 2001]; embryo [Mukai 2002, Shelton 2004]; brain (hyperphosphorylation in hippocampal and cerebral regions, weak in the cerebellum) [Okawa 2003]; cerebral cortex (cold-water stress-induced tau phosphorylation pattern) [Okawa 2003]; hippocampus (tau phosphorylation pattern) [Okawa 2003]; brain (developing postnatal and embryonic) [Takahashi 2003]; brain stem [Takahashi 2003]; cerebellum [Takahashi 2003, Min 2009, Bao 2021]; cerebral cortex [Takahashi 2003, Bao 2021]; expression pattern during brain development [Takahashi 2003]; spinal cord [Takahashi 2003]; hippocampus [Harris 2004, Ikeda 2007, Plattner 2006, Fujio 2007, Crespo-Biel 2010, Tackenberg 2009, Min 2009, Jiang 2015]; Neuro-2a cell (cell line stably expressing human apolipoprotein apoE4) [Harris 2004]; neuron [Harris 2004, Ma 2006, Meske 2008, Petit-Paitel 2009, Jiang 2015]; brain cortex [Shelton 2004, Lomoio 2009, Min 2009]; central nervous system [Shelton 2004]; CN1.4 cell (immortilized embryonic brain cortex cell line) [Shelton 2004]; HTAU cell (immortilized embryonic brain cortex cell line overexpressing the human tau protein) [Shelton 2004]; brain (distribution in brain regions, overview) [Lambourne 2005]; N18 cell, hyperphosphorylation reduces taus ability to promote tubulin assembly and to form bundles [Lin 2007]; brain (cortical layers) [Sato 2006]; cerebellum (granular layer) [Sato 2006]; hippocampus (CA1 layer) [Sato 2006]; perinuclear and cytoplasmic regions of the large cortical pyramidal cells in the temporal cortex [Sato 2006]; neuron (CA1 pyramidal neurons and cerebellum granular neurons) [Sato 2006]; amygdala (entire amygdala or ventroposterior quadrant of cerebral hemisphere) [Fujio 2007]; Neuro-2a cell [Shi 2008]; Bergmann fiber [Lomoio 2009]; NG2 cell [Lomoio 2009]; HEI-OC1 cell [Park 2009]; mesenchymal stem cell (bone marrow-derived mesenchymal stem cell) [Cho 2009]; cerebral cortical neuron [Miao 2010]; MC3T3-E1 cell [Wang 2009]; osteoblast [Wang 2009]; bone marrow [Manceur 2009]; embryonic stem cell [Manceur 2009]; primary cell [Manceur 2009]; R1 ES cell [Manceur 2009]; striatum [Min 2009]; TSM1 cell [Petit-Paitel 2009]; neuron (high expression level) [Liao 2015]; neuron (GSK3 exists in neurons as 3 isoforms (GSK3alpha, beta, and beta2) that are encoded by 2 separate genes, immunohistochemic study of isozyme localization in neurons, detailed overview) [Koehler 2013]
Source tissue in Mus musculus: brain (the active form of GSK-3beta is co-localized with the neurofibrillary tangles in the Alzheimer disease brains) [Jiang 2015]; brain (the brain AMPK is mainly expressed in neurons) [Domise 2016]; neuron (primary neuronal cultures at 15 DIV) [Domise 2016]; cartilage [Bao 2021]; cerebellum high expression [Bao 2021]; cerebral cortex high expression [Bao 2021]; cerebral cortical neuron highest expression [Bao 2021]; not detected in blood, sciatic nerve, small intestine, skin, pancreas, muscle, and cartilage [Bao 2021]; not detected in blood, small intestine, spleen, skin, and pancreas [Bao 2021]; muscle weakest expression [Bao 2021]; sciatic nerve [Bao 2021]; spinal cord high expression [Bao 2021]; spinal ganglion [Bao 2021]; spleen weakest expression [Bao 2021]
Post-translational modification in Mus musculus: phosphoprotein (Akt phosphorylates GSK-3beta at serine residue 9 thereby inhibiting the activity of GSK-3beta, furthermore GSK-3beta is controlled by tyrosine phosphorylation, which increases its activity) [Crespo-Biel 2010]; phosphoprotein [Cho 2009, Miao 2010]; phosphoprotein (phosphorylation on serine-21 of GSK3alpha and serine-9 of GSK3beta greatly inhibits the activity of GSK3) [Min 2009]; phosphoprotein (GSK-3beta is activated by phosphorylation of the tyrosine 216 residue located in the kinase domain and inactivated by phosphorylation of the amino-terminal serine 9 residue) [Petit-Paitel 2009]
Variants in Mus musculus: a cdk-deficient mouse mutant lacks tau phosphorylation activity [Takahashi 2003]; generation of several mutant mice, overview. Analysis of pathomechanisms in tauopathies using pR5 mice that express the P301L tau mutation found in familial forms of frontotemporal dementia, overview [Koehler 2013]
Subunits in Mus musculus: x * 45000, SDS-PAGE [Tugaeva 2017]; x * 44900, calculated from amino acid sequence [Tugaeva 2017]
Molecular weight in Mus musculus: 36000 Da (calculated from cDNA sequence) [Tomizawa 2001]; absence of a 230-kDa protein in the mouse cortex, suggests a very small quantity of full-length TTBK1 [Sato 2006]; 100000 Da (immunoprecipitation, lysosomal degradation product of full-length TTBK1) [Sato 2006]; 47000 Da (SDS-PAGE) [Crespo-Biel 2010]
pH optimum in Mus musculus: 7.4 (assay at) [Takahashi 2003]; 7.5 (assay at) [Shelton 2004]
Temperature optimum in Mus musculus: 30 °C (assay at) [Takahashi 2003, Shelton 2004]
Crystal structure in Mus musculus: isoform TTBK2 kinase domain with ADP, using 0.1 M Tris pH 8.5, 10% (v/v) glycerol and 2 M Na/K phosphate [Bao 2021]
Cloning in Mus musculus: mouse TTK cDNA isolated using amino acid sequences of purified bovine brain TTK [Tomizawa 2001]; alternative splicing isoform of tau protein kinase I/glycogen synthase kinase 3beta, by RT-PCR also found in rat and human brains, transient expression in COS-7 cells [Mukai 2002]; p25-induced Cdk5 over-activation of Cdk5 in young and old transgenic mice [Plattner 2006]; His-tagged GSK3beta expressed in Escherichia coli BL21, into pEGFP vector and N18 cells transiently transfected [Lin 2007]; isoform TTBK1 is expressed in HEK-293T cells [Bao 2021]; the enzyme and human fetal tau-protein are coexpressed in Escherichia coli BL21(DE3) cells [Tugaeva 2017]
Purification in Mus musculus: nickel resin column chromatography and Superdex 75 gel filtration [Bao 2021]; Ni-Sepharose column chromatography [Tugaeva 2017]
Application in Mus musculus: medicine (disruption of regulation of GSK3 activity underlies tau hyperphosphorylation in neurodegenerative tauopathies. GSK3 may be a prime target for therapeutic intervention in tauopathies including Alzheimer disease) [Plattner 2006]; phosphorylation of T231 by GSK3beta may play an important role in taus hyperphosphorylation and functional regulation [Lin 2007]; medicine (involvement of tau and TPKI/GSK3beta phosphorylation in an early phase of memory formation in the hippocampus and amygdala, possibility that a dysregulation of tau phosphorylation may underlie memory impairment in incipient Alzheimer's disease) [Fujio 2007]; medicine controlling GSK-3beta signaling in bone cells is a strategy for preventing glucocorticoid-induced osteopenia [Wang 2009]; medicine (GSK3 is a fundamental and central component of Fragile X syndrome pathology) [Min 2009]
Names used in Mus musculus: TPKI/GSK-3beta [Tomizawa 2001]; Cdk5 [Takahashi 2003, Shelton 2004, Plattner 2006]; cyclin-dependent kinase 5/p39 [Takahashi 2003]; see also EC 2.7.11.22 [Takahashi 2003]; CDK5/p25 [Shelton 2004]; cyclin-dependent kinase-5 [Shelton 2004]; CDK5 is a unique member of the CDK family, see also EC 2.7.11.22 [Shelton 2004]; glycogen synthase kinase-3beta [Ma 2006, Meske 2008, Shi 2008, Park 2009, Crespo-Biel 2010, Tackenberg 2009, Takashima 2009, Wang 2009, Petit-Paitel 2009]; GSK-3beta [Ma 2006, Meske 2008, Shi 2008, Park 2009, Crespo-Biel 2010, Tackenberg 2009, Takashima 2009, Wang 2009, Petit-Paitel 2009, Jiang 2015]; cyclin-dependent kinase 5 [Lambourne 2005, Plattner 2006]; glycogen synthase kinase-3alphabeta [Lambourne 2005]; see also EC 2.7.11.1 and EC 2.7.11.22 [Lambourne 2005]; TPKI/GSK3beta [Ikeda 2007, Fujio 2007]; glycogen synthase kinase 3 [Plattner 2006]; GSK3 [Plattner 2006, Min 2009]; glycogen synthase kinase 3beta [Lin 2007, Wen 2008, Miao 2010]; GSK3beta [Lin 2007, Wen 2008, Miao 2010, Koehler 2013]; tau protein kinase I [Lin 2007]; Tau-tubulin kinase 1 [Sato 2006]; TTBK1 [Sato 2006]; p-SAPK/JNK [Lomoio 2009]; stress activated kinase/c-jun N-terminal kinase [Lomoio 2009]; PKA [Sluchanko 2009, Tugaeva 2017]; protein kinase A [Sluchanko 2009, Tugaeva 2017]; glycogen synthase kinase-3 [Cho 2009, Manceur 2009, Min 2009, Koehler 2013]; GSK-3alpha (isoform) [Cho 2009]; GSK-3beta (isoform) [Cho 2009]; GSK-3 [Manceur 2009]; GSK3alpha (isoform) [Min 2009]; GSK3beta (isoform) [Min 2009]; tau protein kinase [Liao 2015]; tau tubulin kinase 2 [Liao 2015]; TTBK2 [Liao 2015]; GSK3alpha [Koehler 2013]; AMP-activated protein kinase [Domise 2016]; AMPK [Domise 2016]; tau kinase [Domise 2016]; tau-tubulin kinase [Bao 2021]; TTBK1 isoform [Bao 2021]; TTBK2 isoform [Bao 2021]

References:
[Tomizawa 2001] Tomizawa, K.; Omori, A.; Ohtake, A.; Sato, K.; Takahashi, M. tau-Tubulin kinase phosphorylates tau at Ser-208 and Ser-210, sites found in paired helical filament-tau (2001), FEBS Lett., 492, 221-227.
[Mukai 2002] Mukai, F.; Ishiguro, K.; Sano, Y.; Fujita, S.C. Alternative splicing isoform of tau protein kinase I/glycogen synthase kinase 3beta (2002), J. Neurochem., 81, 1073-1083.
[Okawa 2003] Okawa, Y.; Ishiguro, K.; Fujita, S.C. Stress-induced hyperphosphorylation of tau in the mouse brain (2003), FEBS Lett., 535, 183-189.
[Takahashi 2003] Takahashi, S.; Saito, T.; Hisanaga, S.; Pant, H.C.; Kulkarni, A.B. Tau phosphorylation by cyclin-dependent kinase 5/p39 during brain development reduces its affinity for microtubules (2003), J. Biol. Chem., 278, 10506-10515.
[Harris 2004] Harris, F.M.; Brecht, W.J.; Xu, Q.; Mahley, R.W.; Huang, Y. Increased tau phosphorylation in apolipoprotein E4 transgenic mice is associated with activation of extracellular signal-regulated kinase: modulation by zinc (2004), J. Biol. Chem., 279, 44795-44801.
[Shelton 2004] Shelton, S.B.; Krishnamurthy, P.; Johnson, G.V. Effects of cyclin-dependent kinase-5 activity on apoptosis and tau phosphorylation in immortalized mouse brain cortical cells (2004), J. Neurosci. Res., 76, 110-120.
[Ma 2006] Ma, Q.L.; Lim, G.P.; Harris-White, M.E.; Yang, F.; Ambegaokar, S.S.; Ubeda, O.J.; Glabe, C.G.; Teter, B.; Frautschy, S.A.; Cole, G.M. Antibodies against beta-amyloid reduce abeta oligomers, glycogen synthase kinase-3beta activation and tau phosphorylation in vivo and in vitro (2006), J. Neurosci. Res., 83, 374-384.
[Lambourne 2005] Lambourne, S.L.; Sellers, L.A.; Bush, T.G.; Choudhury, S.K.; Emson, P.C.; Suh, Y.H.; Wilkinson, L.S. Increased tau phosphorylation on mitogen-activated protein kinase consensus sites and cognitive decline in transgenic models for Alzheimer's disease and FTDP-17: evidence for distinct molecular processes underlying tau abnormalities (2005), Mol. Cell. Biol., 25, 278-293.
[Ikeda 2007] Ikeda, Y.; Ishiguro, K.; Fujita, S.C. Ether stress-induced Alzheimer-like tau phosphorylation in the normal mouse brain (2007), FEBS Lett., 581, 891-897.
[Plattner 2006] Plattner, F.; Angelo, M.; Giese, K.P. The roles of cyclin-dependent kinase 5 and glycogen synthase kinase 3 in tau hyperphosphorylation (2006), J. Biol. Chem., 281, 25457-25465.
[Lin 2007] Lin, Y.T.; Cheng, J.T.; Liang, L.C.; Ko, C.Y.; Lo, Y.K.; Lu, P.J. The binding and phosphorylation of Thr231 is critical for Taus hyperphosphorylation and functional regulation by glycogen synthase kinase 3beta (2007), J. Neurochem., 103, 802-813.
[Sato 2006] Sato, S.; Cerny, R.L.; Buescher, J.L.; Ikezu, T. Tau-tubulin kinase 1 (TTBK1), a neuron-specific tau kinase candidate, is involved in tau phosphorylation and aggregation (2006), J. Neurochem., 98, 1573-1584.
[Fujio 2007] Fujio, J.; Hosono, H.; Ishiguro, K.; Ikegami, S.; Fujita, S.C. Tau phosphorylation in the mouse brain during aversive conditioning (2007), Neurochem. Int., 51, 200-208.
[Meske 2008] Meske, V.; Albert, F.; Ohm, T.G. Coupling of mammalian target of rapamycin with phosphoinositide 3-kinase signaling pathway regulates protein phosphatase 2A- and glycogen synthase kinase-3-dependent phosphorylation of Tau (2008), J. Biol. Chem., 283, 100-109.
[Shi 2008] Shi, H.R.; Zhu, L.Q.; Wang, S.H.; Liu, X.A.; Tian, Q.; Zhang, Q.; Wang, Q.; Wang, J.Z. 17beta-Estradiol attenuates glycogen synthase kinase-3beta activation and tau hyperphosphorylation in Akt-independent manner (2008), J. Neural Transm., 115, 879-888.
[Wen 2008] Wen, Y.; Planel, E.; Herman, M.; Figueroa, H.Y.; Wang, L.; Liu, L.; Lau, L.F.; Yu, W.H.; Duff, K.E. Interplay between cyclin-dependent kinase 5 and glycogen synthase kinase 3 beta mediated by neuregulin signaling leads to differential effects on tau phosphorylation and amyloid precursor protein processing (2008), J. Neurosci., 28, 2624-2632.
[Lomoio 2009] Lomoio, S.; Scherini, E.; Necchi, D. beta-Amyloid overload does not directly correlate with SAPK/JNK activation and tau protein phosphorylation in the cerebellar cortex of Ts65Dn mice (2009), Brain Res., 1297, 198-206.
[Sluchanko 2009] Sluchanko, N.N.; Seit-Nebi, A.S.; Gusev, N.B. Phosphorylation of more than one site is required for tight interaction of human tau protein with 14-3-3zeta (2009), FEBS Lett., 583, 2739-2742.
[Park 2009] Park, H.J.; Kim, H.J.; Bae, G.S.; Seo, S.W.; Kim, D.Y.; Jung, W.S.; Kim, M.S.; Song, M.Y.; Kim, E.K.; Kwon, K.B.; Hwang, S.Y.; Song, H.J.; Park, C.S.; Park, R.K.; Chong, M.S.; Park, S.J. Selective GSK-3beta inhibitors attenuate the cisplatin-induced cytotoxicity of auditory cells (2009), Hear. Res., 257, 53-62.
[Crespo-Biel 2010] Crespo-Biel, N.; Camins, A.; Gutierrez-Cuesta, J.; Melchiorri, D.; Nicoletti, F.; Pallas, M.; Canudas, A.M. Regulation of GSK-3beta by calpain in the 3-nitropropionic acid model (2010), Hippocampus, 20, 962-970.
[Gimenez-Cassina 2009] Gimenez-Cassina, A.; Lim, F.; Cerrato, T.; Palomo, G.M.; Diaz-Nido, J. Mitochondrial hexokinase II promotes neuronal survival and acts downstream of glycogen synthase kinase-3 (2009), J. Biol. Chem., 284, 3001-3011.
[Cho 2009] Cho, J.; Rameshwar, P.; Sadoshima, J. Distinct roles of glycogen synthase kinase (GSK)-3alpha and GSK-3beta in mediating cardiomyocyte differentiation in murine bone marrow-derived mesenchymal stem cells (2009), J. Biol. Chem., 284, 36647-36658.
[Miao 2010] Miao, Y.; Chen, J.; Zhang, Q.; Sun, A. Deletion of tau attenuates heat shock-induced injury in cultured cortical neurons (2010), J. Neurosci. Res., 88, 102-110.
[Tackenberg 2009] Tackenberg, C.; Brandt, R. Divergent pathways mediate spine alterations and cell death induced by amyloid-beta, wild-type tau, and R406W tau (2009), J. Neurosci., 29, 14439-14450.
[Takashima 2009] Takashima, A. Drug development targeting the glycogen synthase kinase-3beta (GSK-3beta)-mediated signal transduction pathway: role of GSK-3beta in adult brain (2009), J. Pharmacol. Sci., 109, 174-178.
[Wang 2009] Wang, F.S.; Ko, J.Y.; Weng, L.H.; Yeh, D.W.; Ke, H.J.; Wu, S.L. Inhibition of glycogen synthase kinase-3beta attenuates glucocorticoid-induced bone loss (2009), Life Sci., 85, 685-692.
[Manceur 2009] Manceur, A.P.; Driscoll, B.D.; Sun, W.; Audet, J. Selective enhancement of the uptake and bioactivity of a TAT-conjugated peptide inhibitor of glycogen synthase kinase-3 (2009), Mol. Ther., 17, 500-507.
[Min 2009] Min, W.W.; Yuskaitis, C.J.; Yan, Q.; Sikorski, C.; Chen, S.; Jope, R.S.; Bauchwitz, R.P. Elevated glycogen synthase kinase-3 activity in Fragile X mice: key metabolic regulator with evidence for treatment potential (2009), Neuropharmacology, 56, 463-472.
[Petit-Paitel 2009] Petit-Paitel, A.; Brau, F.; Cazareth, J.; Chabry, J. Involvment of cytosolic and mitochondrial GSK-3beta in mitochondrial dysfunction and neuronal cell death of MPTP/MPP-treated neurons (2009), PLoS ONE, 4, e5491.
[Liao 2015] Liao, J.C.; Yang, T.T.; Weng, R.R.; Kuo, C.T.; Chang, C.W. TTBK2: a tau protein kinase beyond tau phosphorylation (2015), BioMed Res. Int., 2015, 575170.
[Koehler 2013] Koehler, C.; Dinekov, M.; Goetz, J. Active glycogen synthase kinase-3 and tau pathology-related tyrosine phosphorylation in pR5 human tau transgenic mice (2013), Neurobiol. Aging, 34, 1369-1379.
[Jiang 2015] Jiang, J.; Wang, Z.H.; Qu, M.; Gao, D.; Liu, X.P.; Zhu, L.Q.; Wang, J.Z. Stimulation of EphB2 attenuates tau phosphorylation through PI3K/Akt-mediated inactivation of glycogen synthase kinase-3beta (2015), Sci. Rep., 5, 11765.
[Domise 2016] Domise, M.; Didier, S.; Marinangeli, C.; Zhao, H.; Chandakkar, P.; Buee, L.; Viollet, B.; Davies, P.; Marambaud, P.; Vingtdeux, V. AMP-activated protein kinase modulates tau phosphorylation and tau pathology in vivo (2016), Sci. Rep., 6, 26758.
[Bao 2021] Bao, C.; Bajrami, B.; Marcotte, D.J.; Chodaparambil, J.V.; Kerns, H.M.; Henderson, J.; Wei, R.; Gao, B.; Dillon, G.M. Mechanisms of regulation and diverse activities of tau-tubulin kinase (TTBK) isoforms (2021), Cell. Mol. Neurobiol., 41, 669-685 .
[Tugaeva 2017] Tugaeva, K.V.; Tsvetkov, P.O.; Sluchanko, N.N. Bacterial co-expression of human Tau protein with protein kinase A and 14-3-3 for studies of 14-3-3/phospho-Tau interaction (2017), PLoS ONE, 12, e0178933 .